 4-hydroxy-2-ketovalerate aldolase (Uncharacterized protein, UniProt Q9AGI0)

Organism: not recorded

Reactions catalysed
4-hydroxy-2-oxopentanoate => Pyruvic acid + Acetaldehyde